Pex11b (MGI:MGI:1338882)
GO-CAM causal activity model. Organism: Mus musculus.

Other statements:
- Pex11b (located in peroxisome) [sequence orthology: GO_REF:0000008]